Pathway figure: Reconstruction of insect hormone pathways in an aquatic firefly, Sclerotia aquatilis (Coleoptera: Lampyridae), using RNA-seq
Paper: Reconstruction of insect hormone pathways in an aquatic firefly, Sclerotia aquatilis (Coleoptera: Lampyridae), using RNA-seq. Pornchanan Chanchay, et al. PeerJ. 2019;7:e7428. PMC6681800, F5

Caption: JH pathway of S. aquatilis was reconstructed by mapping the annotated proteins to KEGG pathway. Enzymes involved in S. aquatilis JH biosynthetic pathway are shown in red and enzymes involved in JH degradation are shown in green.
